EC 4.2.99.18: DNA-(apurinic or apyrimidinic site) lyase (BRENDA) (part 21 of 21)
Reaction: the C-O-P bond 3' to the apurinic or apyrimidinic site in DNA is broken by a beta-elimination reaction, leaving a 3'-terminal unsaturated sugar and a product with a terminal 5'-phosphate

Names used (continued):
- APN; Toxoplasma gondii [Onyango 2011]
- APN-1; Caenorhabditis elegans [Shatilla 2005]
- APN1; Saccharomyces cerevisiae, Schizosaccharomyces pombe, Toxoplasma gondii [Ho 2007, Laerdahl 2011, Onyango 2011, Dyakonova 2015, Dyakonova 2018]
- apurinic endonuclease; Pyrococcus abyssi [Hecker 2007]
- apurinic endonuclease 1; Homo sapiens [Wang 2004, Harris 2009, Wu 2010]
- apurinic endonuclease 1 (also known as Ref-1 or HAP1); Homo sapiens [Baldwin 2009]
- apurinic-apyrimidinic endonuclease; African swine fever virus [Redrejo-Rodriguez 2009]
- apurinic-apyrimidinic endonuclease 1; Homo sapiens [Timofeyeva 2009, Lee 2009]
- apurinic-apyrimidinic endonuclease I; Homo sapiens, Rattus norvegicus [Kim 2010, Bhakat 2009]
- apurinic/apyrimidic endonuclease 1 (member of the divalent cation-dependent phosphoesterase superfamily of proteins); Homo sapiens [Lipton 2008]
- apurinic/Apyrimidinic (AP) endonuclease 1; Homo sapiens [Berquist 2008]
- apurinic/apyrimidinic AP endonuclease; Escherichia coli B [Lindahl 2004]
- apurinic/apyrimidinic DNA endonuclease 1; Homo sapiens, Rattus norvegicus [Barnes 2009]
- apurinic/apyrimidinic endonuclease; Homo sapiens, Streptococcus mutans, Lactiplantibacillus plantarum, Escherichia coli, Thermoplasma volcanium, Neisseria meningitidis, Leishmania major, Saccharomyces cerevisiae, African swine fever virus, Archaeoglobus fulgidus, Bacillus subtilis, Danio rerio, Pyrococcus furiosus, Rattus norvegicus, Helicobacter pylori [Izumi 2004, Faustoferri 2005, Xia 2005, Kaneda 2006, Carpenter 2007, Yang 2007, Adhikari 2008, Vidal 2007, Ho 2007, Redrejo-Rodriguez 2006, Wong 2007, Tell 2008, Mundle 2009, Schmiedel 2009, Ibarra 2008, Georgiadis 2008, Castillo-Acosta 2009, Barraza-Salas 2010, Bapat 2010, Kiyonari 2009, Stetler 2010, Dyakonova 2015, Dyakonova 2018, Kladova 2018, Kuznetsov 2016]
- apurinic/apyrimidinic endonuclease; further papers [Roychoudhury 2017, Kuznetsova 2018b, Turgimbayeva 2018]
- apurinic/apyrimidinic endonuclease 1; Homo sapiens, Mus musculus [Dyrkheeva 2006, Raffoul 2007, Sidorenko 2007, Mitra 2007, Liu 2007, Tomasi 2009, Zhao 2008, Zawahir 2009, Kim 2009, Li 2010, Curtis 2009, Dyrkheeva 2016, Ilina 2018, Laev 2017, Jiang 2015, Guerreiro 2016, Kladova 2018, Miroshnikova 2016, Batebi 2018]
- apurinic/apyrimidinic endonuclease 1/redox factor-1; Homo sapiens [Yuk 2008]
- apurinic/apyrimidinic endonuclease 2; Homo sapiens [Laev 2017]
- apurinic/apyrimidinic endonuclease APE1; Homo sapiens [Luo 2004]
- apurinic/apyrimidinic endonuclease-1; Homo sapiens [OHara 2006, Lam 2006, Peddi 2006, Futagami 2008, Chattopadhyay 2010]
- apurinic/apyrimidinic endonuclease-1/Redox factor-1 (multifunctional DNA base excision repair and redox regulation enzyme); Mus musculus [Merluzzi 2008]
- apurinic/apyrimidinic endonuclease/redox effector factor-1; Homo sapiens, Rattus norvegicus [Yang 2008, Jiang 2008, Guay 2008, Dagci 2008]
- Apurinic/apyrimidinic endonuclease1/redox factor 1; Homo sapiens [Park 2008]
- apurinic/apyrimidinic endonuclease1/redox factor-1; Homo sapiens [Jeon 2008]
- apurinic/apyrimidinic lyase (catalytic subunit of the HSV-1 DNA polymerase (Pol) (UL30) (EC 2.7.7.7) exhibits apurinic/apyrimidinic and 5'-deoxyribose phosphate lyase activities); Human alphaherpesvirus 1 [Bogani 2008]
- apurinic/apyrimidinic site lyase; Homo sapiens [Roberts 2010]
- apurinic/apyrimidinic-endonuclease; Homo sapiens [Kuznetsova 2018a]
- archaeal GO glycosylase; Pyrobaculum aerophilum [Lingaraju 2005]
- BAP1; Bos taurus [Khurshid 2005]
- class II AP endonuclease LMAP (homolog of human Ape1); Leishmania major [Castillo-Acosta 2009]
- DNA lyase; Human alphaherpesvirus 1 [Bogani 2008]
- DNA polymerase X; Bacillus subtilis [Banos 2010]
- DNA-(apurinic or apyrimidinic site) lyase; Homo sapiens, Lactiplantibacillus plantarum, Escherichia coli, Thermoplasma volcanium, Mus musculus [Dyrkheeva 2006, Kaneda 2006, Raffoul 2007]
- EcoNth (a bifunctional enzyme that has DNA glycosylase and apurinic/apyrimidinic lyase activity); Escherichia coli [Watanabe 2005]
- Endo III; Escherichia coli [Doi 2006, Kuznetsov 2015]
- EndoIV; Geobacillus kaustophilus [Asano 2011]
- endonuclease III; Escherichia coli, Homo sapiens, Saccharomyces cerevisiae [Greenberg 2004, Ali 2005, Watanabe 2005, Doi 2006, Guay 2008, Agger 2008, Kuznetsov 2015]
- endonuclease IV (an abasic or apurinic-apyrimidinic endonuclease superfamily crucial for DNA base excision repair); Escherichia coli [Garcin 2008]
- endonuclease VIII; Escherichia coli [Kropachev 2006]
- EXO-3; Caenorhabditis elegans [Shatilla 2005]
- ExoA; Bacillus subtilis [Ibarra 2008]
- ExoA type AP endonuclease; Lactiplantibacillus plantarum, Escherichia coli, Thermoplasma volcanium [Kaneda 2006]
- ExoIII; Escherichia coli, Sulfolobus islandicus [Kaneda 2006, Yan 2017]
- HAP-1; Homo sapiens [Kladova 2018]
- HAP1; Homo sapiens [Tell 2008, Mundle 2009]
- hAPE; Homo sapiens [Adhikari 2008, Georgiadis 2008]
- hAPE1; Homo sapiens [Chattopadhyay 2006, Mantha 2008, Georgiadis 2008]
- hNTH; Homo sapiens [Ali 2005]
- hNTH1; Homo sapiens [Guay 2008]
- hOgg1 protein; Homo sapiens [van der Kemp 2004]
- HpXth; Helicobacter pylori [Turgimbayeva 2018]
- human apurinic/apyrimidinic endonuclease; Homo sapiens [Simeonov 2009]
- human apurinic/apyrimidinic endonuclease 1; Mus musculus [Dyrkheeva 2008]
- Kae1 (kinase-associated endopeptidase 1 exibits a class I apurinic endonuclease activity, no activity in vitro); Pyrococcus abyssi [Hecker 2007]
- KsgA (a 16S rRNA adenine methyltransferase with DNA glycosylase/AP lyase activity); Escherichia coli [Zhang-Akiyama 2009]
- LplExo; Lactiplantibacillus plantarum [Kaneda 2006]
- MJ0724 (locus name); Methanocaldococcus jannaschii [Faucher 2010]
- mjOgg; Methanocaldococcus jannaschii [Gogos 1999]
- mtAPE (mtAPE is derived from APE1 after deletion of 33N-terminal residues); Bos taurus [Chattopadhyay 2006]
- MtbXthA; Mycobacterium tuberculosis [Khanam 2015]
- multi-functional apyrimidinic endonuclease1/redox factor-1; Mus musculus [Jedinak 2011]
- N-glycosylase AP lyase; Saccharomyces cerevisiae [Agger 2008]
- N-glycosylase apurinic/apyrimidinic lyase; Saccharomyces cerevisiae [Agger 2008]
- NapE (Neisserial AP endonuclease); Neisseria meningitidis [Carpenter 2007]
- Nei; Escherichia coli [Kropachev 2006]
- Nfo; Bacillus subtilis [Salas-Pacheco 2005, Ibarra 2008, Barraza-Salas 2010]
- Ntg1; Saccharomyces cerevisiae [Agger 2008]
- Ntg2; Saccharomyces cerevisiae [Agger 2008]
- Nth; Escherichia coli [Kuznetsov 2015]
- nuclease SmnA; Homo sapiens [Izumi 2004]
- Ogg2; Methanocaldococcus jannaschii [Faucher 2010]
- oxoG DNA glycosylase; Methanocaldococcus jannaschii [Gogos 1999]
- Pa-AGOG (bifunctional enzyme that catalyzes the excision of 8-oxoguanine by cleaving the N-glycosylic bond between the base and the deoxyribose moiety (glycosylase activity) and subsequently cleave the DNA backbone (lyase activity, EC 4.2.99.18)); Pyrobaculum aerophilum [Sartori 2004]
- Pa-AGOG DNA glycosylase (bifunctional enzyme that catalyzes the excision of 8-oxoguanine by cleaving the N-glycosylic bond between the base and the deoxyribose moiety (glycosylase activity) and subsequently cleave the DNA backbone (lyase activity)); Pyrobaculum aerophilum [Lingaraju 2009, Lingaraju 2005]
- PAE2237 (locus name); Pyrobaculum aerophilum [Sartori 2004]
- PaKae1; Pyrococcus abyssi [Hecker 2007]
- PALF (PNK and APTX-like FHA protein); Homo sapiens [Kanno 2007]
- pE296R; African swine fever virus [Redrejo-Rodriguez 2009]
- pE296R (African swine fever virus, ASFV, protein pE296R, predicted to be a class II apurinic/apyrimidinic endonuclease); African swine fever virus [Redrejo-Rodriguez 2006]
- PF0258 (the PF0258 protein exhibited AP endonuclease activity); Pyrococcus furiosus [Kiyonari 2009]
- redox effector factor 1; Homo sapiens [Laev 2017]
- redox factor-1; Homo sapiens [Curtis 2009]
- redox factor-1:Ref-1; Homo sapiens [Kim 2009]
- Ref-1; Homo sapiens, Rattus norvegicus [Zawahir 2009, Curtis 2009, Barnes 2009, Laev 2017, Kladova 2018]
- Ref1; Homo sapiens [Mundle 2009]
- SisExoIII; Sulfolobus islandicus [Yan 2017]
- Smx nuclease; Streptococcus mutans [Faustoferri 2005]
- TvoExo; Thermoplasma volcanium [Kaneda 2006]
- UL30; Human alphaherpesvirus 1 [Bogani 2008]
- X-ray endonuclease III; Escherichia coli [Katcher 1983]
- XTH; Helicobacter pylori [Turgimbayeva 2018]
- xthA; Mycobacterium tuberculosis [Khanam 2015]
- ZAP1; Danio rerio [Fortier 2009]
- zApe; Danio rerio [Georgiadis 2008]

References:
[Katcher 1983] Katcher, H.L.; Wallace, S.S. Characterization of Escherichia coli x-ray endonuclease, endonulease II (1983), Biochemistry, 22, 4071-4081.
[Luo 2004] Luo, M.; Kelley, M.R. Inhibition of the human apurinic/apyrimidinic endonuclease (APE1) repair activity and sensitization of breast cancer cells to DNA alkylating agents with lucanthone (2004), Anticancer Res., 24, 2127-2134.
[Khurshid 2005] Khurshid, R.; Salim, A.; Abbasi, A. Three-dimensional structure prediction of bovine AP lyase, BAP1: prediction of interaction with DNA and alterations as a result of Arg176-->Ala, Asp282-->Ala, and His308-->Asn mutations (2005), Biochem. Biophys. Res. Commun., 326, 711-717.
[Izumi 2004] Izumi, T.; Schein, C.H.; Oezguen, N.; Feng, Y.; Braun, W. Effects of backbone contacts 3' to the abasic site on the cleavage and the product binding by human apurinic/apyrimidinic endonuclease (APE1) (2004), Biochemistry, 43, 684-689.
[Greenberg 2004] Greenberg, M.M.; Weledji, Y.N.; Kim, J.; Bales, B.C. Repair of oxidized abasic sites by exonuclease III, endonuclease IV, and endonuclease III (2004), Biochemistry, 43, 8178-8183.
[Lindahl 2004] Lindahl, T.; Verly, W.G.; Paquette, Y. Inroads into base excision repair I. The discovery of apurinic/apyrimidinic (AP) endonuclease. "An endonuclease for depurinated DNA in Escherichia coli B," Canadian Journal of Biochemistry, 1972 (2004), DNA Repair, 3, 1522-1530.
[Shatilla 2005] Shatilla, A.; Leduc, A.; Yang, X.; Ramotar, D. Identification of two apurinic/apyrimidinic endonucleases from Caenorhabditis elegans by cross-species complementation (2005), DNA Repair, 4, 655-670.
[Ali 2005] Ali, M.M.; Hazra, T.K.; Hong, D.; Kow, Y.W. Action of human endonucleases III and VIII upon DNA-containing tandem dihydrouracil (2005), DNA Repair, 4, 679-686.
[Faustoferri 2005] Faustoferri, R.C.; Hahn, K.; Weiss, K.; Quivey, R.G., Jr. Smx nuclease is the major, low-pH-inducible apurinic/apyrimidinic endonuclease in Streptococcus mutans (2005), J. Bacteriol., 187, 2705-2714.
[Salas-Pacheco 2005] Salas-Pacheco, J.M.; Setlow, B.; Setlow, P.; Pedraza-Reyes, M. Role of the Nfo (YqfS) and ExoA apurinic/apyrimidinic endonucleases in protecting Bacillus subtilis spores from DNA damage (2005), J. Bacteriol., 187, 7374-7381.
[Watanabe 2005] Watanabe, T.; Blaisdell, J.O.; Wallace, S.S.; Bond, J.P. Engineering functional changes in Escherichia coli endonuclease III based on phylogenetic and structural analyses (2005), J. Biol. Chem., 280, 34378-34384.
[Xia 2005] Xia, L.; Zheng, L.; Lee, H.W.; Bates, S.E.; Federico, L.; Shen, B.; O'Connor, T.R. Human 3-methyladenine-DNA glycosylase: effect of sequence context on excision, association with PCNA, and stimulation by AP endonuclease (2005), J. Mol. Biol., 346, 1259-1274.
[Wang 2004] Wang, D.; Luo, M.; Kelley, M.R. Human apurinic endonuclease 1 (APE1) expression and prognostic significance in osteosarcoma: enhanced sensitivity of osteosarcoma to DNA damaging agents using silencing RNA APE1 expression inhibition (2004), Mol. Cancer Ther., 3, 679-686.
[van der Kemp 2004] van der Kemp, P.A.; Charbonnier, J.B.; Audebert, M.; Boiteux, S. Catalytic and DNA-binding properties of the human Ogg1 DNA N-glycosylase/AP lyase: biochemical exploration of H270, Q315 and F319, three amino acids of the 8-oxoguanine-binding pocket (2004), Nucleic Acids Res., 32, 570-578.
[Doi 2006] Doi, Y.; Katafuchi, A.; Fujiwara, Y.; Hitomi, K.; Tainer, J.A.; Ide, H.; Iwai, S. Synthesis and characterization of oligonucleotides containing 2'-fluorinated thymidine glycol as inhibitors of the endonuclease III reaction (2006), Nucleic Acids Res., 34, 1540-1551.
[Kropachev 2006] Kropachev, K.Y.; Zharkov, D.O.; Grollman, A.P. Catalytic mechanism of Escherichia coli endonuclease VIII: roles of the intercalation loop and the zinc finger (2006), Biochemistry, 45, 12039-12049.
[Dyrkheeva 2006] Dyrkheeva, N.S.; Lomzov, A.A.; Pyshnyi, D.V.; Khodyreva, S.N.; Lavrik, O.I. Efficiency of exonucleolytic action of apurinic/apyrimidinic endonuclease 1 towards matched and mismatched dNMP at the 3 terminus of different oligomeric DNA structures correlates with thermal stability of DNA duplexes (2006), Biochim. Biophys. Acta, 1764, 699-706.
[Kaneda 2006] Kaneda, K.; Ohishi, K.; Sekiguchi, J.; Shida, T. Characterization of the AP endonucleases from Thermoplasma volcanium and Lactobacillus plantarum: Contributions of two important tryptophan residues to AP site recognition (2006), Biosci. Biotechnol. Biochem., 70, 2213-2221.
[Raffoul 2007] Raffoul, J.J.; Banerjee, S.; Singh-Gupta, V.; Knoll, Z.E.; Fite, A.; Zhang, H.; Abrams, J.; Sarkar, F.H.; Hillman, G.G. Down-regulation of apurinic/apyrimidinic endonuclease 1/redox factor-1 expression by soy isoflavones enhances prostate cancer radiotherapy in vitro and in vivo (2007), Cancer Res., 67, 2141-2149.
[Sidorenko 2007] Sidorenko, V.S.; Nevinsky, G.A.; Zharkov, D.O. Mechanism of interaction between human 8-oxoguanine-DNA glycosylase and AP endonuclease (2007), DNA Repair, 6, 317-328.
[Mitra 2007] Mitra, S.; Izumi, T.; Boldogh, I.; Bhakat, K.K.; Chattopadhyay, R.; Szczesny, B. Intracellular trafficking and regulation of mammalian AP-endonuclease 1 (APE1), an essential DNA repair protein (2007), DNA Repair, 6, 461-469.
[Carpenter 2007] Carpenter, E.P.; Corbett, A.; Thomson, H.; Adacha, J.; Jensen, K.; Bergeron, J.; Kasampalidis, I.; Exley, R.; Winterbotham, M.; Tang, C.; Baldwin, G.S.; Freemont, P. AP endonuclease paralogues with distinct activities in DNA repair and bacterial pathogenesis (2007), EMBO J., 26, 1363-1372.
[Kanno 2007] Kanno, S.; Kuzuoka, H.; Sasao, S.; Hong, Z.; Lan, L.; Nakajima, S.; Yasui, A. A novel human AP endonuclease with conserved zinc-finger-like motifs involved in DNA strand break responses (2007), EMBO J., 26, 2094-2103.
[Yang 2007] Yang, B.; Chen, K.; Zhang, C.; Huang, S.; Zhang, H. Virion-associated uracil DNA glycosylase-2 and apurinic/apyrimidinic endonuclease are involved in the degradation of APOBEC3G-edited nascent HIV-1 DNA (2007), J. Biol. Chem., 282, 11667-11675.
[Liu 2007] Liu, Y.; Prasad, R.; Beard, W.A.; Kedar, P.S.; Hou, E.W.; Shock, D.D.; Wilson, S.H. Coordination of steps in single-nucleotide base excision repair mediated by apurinic/apyrimidinic endonuclease 1 and DNA polymerase beta (2007), J. Biol. Chem., 282, 13532-13541.
[Adhikari 2008] Adhikari, S.; Uren, A.; Roy, R. Dipole-dipole interaction stabilizes the transition state of apurinic/apyrimidinic endonuclease-abasic site interaction (2008), J. Biol. Chem., 283, 1334-1339.
[OHara 2006] OHara, A.M.; Bhattacharyya, A.; Mifflin, R.C.; Smith, M.F.; Ryan, K.A.; Scott, K.G.; Naganuma, M.; Casola, A.; Izumi, T.; Mitra, S.; Ernst, P.B.; Crowe, S.E. Interleukin-8 induction by Helicobacter pylori in gastric epithelial cells is dependent on apurinic/apyrimidinic endonuclease-1/redox factor-1 (2006), J. Immunol., 177, 7990-7999.
[Vidal 2007] Vidal, A.E.; Harkiolaki, M.; Gallego, C.; Castillo-Acosta, V.M.; Ruiz-Perez, L.M.; Wilson, K.; Gonzalez-Pacanowska, D. Crystal structure and DNA repair activities of the AP endonuclease from Leishmania major (2007), J. Mol. Biol., 373, 827-838.
[Ho 2007] Ho, R.; Rachek, L.I.; Xu, Y.; Kelley, M.R.; LeDoux, S.P.; Wilson, G.L. Yeast apurinic/apyrimidinic endonuclease Apn1 protects mammalian neuronal cell line from oxidative stress (2007), J. Neurochem., 102, 13-24.
[Redrejo-Rodriguez 2006] Redrejo-Rodriguez, M.; Garcia-Escudero, R.; Yanez-Munoz, R.J.; Salas, M.L.; Salas, J. African swine fever virus protein pE296R is a DNA repair apurinic/apyrimidinic endonuclease required for virus growth in swine macrophages (2006), J. Virol., 80, 4847-4857.
[Lam 2006] Lam, W.; Park, S.Y.; Leung, C.H.; Cheng, Y.C. Apurinic/apyrimidinic endonuclease-1 protein level is associated with the cytotoxicity of L-configuration deoxycytidine analogs (troxacitabine and beta-L-2,3-dideoxy-2,3-didehydro-5-fluorocytidine) but not D-configuration deoxycytidine analogs (2006), Mol. Pharmacol., 69, 1607-1614.
[Chattopadhyay 2006] Chattopadhyay, R.; Wiederhold, L.; Szczesny, B.; Boldogh, I.; Hazra, T.K.; Izumi, T.; Mitra, S. Identification and characterization of mitochondrial abasic (AP)-endonuclease in mammalian cells (2006), Nucleic Acids Res., 34, 2067-2076.
[Wong 2007] Wong, H.K.; Muftuoglu, M.; Beck, G.; Imam, S.Z.; Bohr, V.A.; Wilson, D.M. Cockayne syndrome B protein stimulates apurinic endonuclease 1 activity and protects against agents that introduce base excision repair intermediates (2007), Nucleic Acids Res., 35, 4103-4113.
[Hecker 2007] Hecker, A.; Leulliot, N.; Gadelle, D.; Graille, M.; Justome, A.; Dorlet, P.; Brochier, C.; Quevillon-Cheruel, S.; Le Cam, E.; van Tilbeurgh, H.; Forterre, P. An archaeal orthologue of the universal protein Kae1 is an iron metalloprotein which exhibits atypical DNA-binding properties and apurinic-endonuclease activity in vitro (2007), Nucleic Acids Res., 35, 6042-6051.
[Peddi 2006] Peddi, S.R.; Chattopadhyay, R.; Naidu, C.V.; Izumi, T. The human apurinic/apyrimidinic endonuclease-1 suppresses activation of poly(adp-ribose) polymerase-1 induced by DNA single strand breaks (2006), Toxicology, 224, 44-55.
[Jeon 2008] Jeon, B.H.; Irani, K. APE1/Ref-1: Versatility in Progress (2008), Antioxid. Redox Signal., 11, 571-573.
[Yuk 2008] Yuk, J.M.; Yang, C.S.; Shin, D.M.; Kim, K.K.; Lee, S.K.; Song, Y.J.; Lee, H.M.; Cho, C.H.; Jeon, B.H.; Jo, E.K. A Dual Regulatory Role of Apurinic/apyrimidinic Endonuclease 1/Redox Factor-1 in HMGB1-induced Inflammatory Responses (2008), Antioxid. Redox Signal., 11, 575-587.
[Tell 2008] Tell, G.; Quadrifoglio, F.; Tiribelli, C.; Kelley, M.R. The Many Functions of APE1/Ref-1: Not Only a DNA Repair Enzyme (2008), Antioxid. Redox Signal., 11, 601-619.
[Yang 2008] Yang, S.; Meyskens, F.L. Apurinic/apyrimidinic endonuclease /redox effector factor-1 (APE/Ref-1) a unique target for the prevention and treatment of human melanoma (2008), Antioxid. Redox Signal., 11, 639-650.
[Park 2008] Park, W.S.; Ko, E.A.; Jung, I.D.; Son, Y.K.; Kim, H.K.; Kim, N.; Park, S.Y.; Hong, K.W.; Park, Y.M.; Choi, T.H.; Han, J. APE1/Ref-1 promotes the effect of angiotensin II on Ca2+-activated K+ channel in human endothelial cells via suppression of NADPH oxidase (2008), Arch. Pharm. Res., 31, 1291-1301.
[Mundle 2009] Mundle, S.T.; Delaney, J.C.; Essigmann, J.M.; Strauss, P.R. Enzymatic mechanism of human apurinic/apyrimidinic endonuclease against a THF AP site model substrate (2009), Biochemistry, 48, 19-26.
[Dyrkheeva 2008] Dyrkheeva, N.S.; Khodyreva, S.N.; Lavrik, O.I. Interaction of APE1 and other repair proteins with DNA duplexes imitating intermediates of DNA repair and replication (2008), Biochemistry (Moscow), 73, 261-272.
[Jiang 2008] Jiang, Y.; Guo, C.; Vasko, M.R.; Kelley, M.R. Implications of apurinic/apyrimidinic endonuclease in reactive oxygen signaling response after cisplatin treatment of dorsal root ganglion neurons (2008), Cancer Res., 68, 6425-6434.
[Guay 2008] Guay, D.; Garand, C.; Reddy, S.; Schmutte, C.; Lebel, M. The human endonuclease III enzyme is a relevant target to potentiate cisplatin cytotoxicity in Y-box-binding protein-1 overexpressing tumor cells (2008), Cancer Sci., 99, 762-769.
[Schmiedel 2009] Schmiedel, R.; Kuettner, E.B.; Keim, A.; Straeter, N.; Greiner-Stoeffele, T. Structure and function of the abasic site specificity pocket of an AP endonuclease from Archaeoglobus fulgidus (2009), DNA Repair, 8, 219-231.
[Tomasi 2009] Tomasi, M.L.; Iglesias-Ara, A.; Yang, H.; Ramani, K.; Feo, F.; Pascale, M.R.; Luz Martinez-Chantar, M.; Mato, J.M.; Lu, S.C. S-adenosylmethionine regulates apurinic/apyrimidinic endonuclease 1 stability: implication in hepatocarcinogenesis (2009), Gastroenterology, 136, 1025-1036.
[Futagami 2008] Futagami, S.; Hiratsuka, T.; Shindo, T.; Horie, A.; Hamamoto, T.; Suzuki, K.; Kusunoki, M.; Miyake, K.; Gudis, K.; Crowe, S.E.; Tsukui, T.; Sakamoto, C. Expression of apurinic/apyrimidinic endonuclease-1 (APE-1) in H. pylori-associated gastritis, gastric adenoma, and gastric cancer (2008), Helicobacter, 13, 209-218.
[Lipton 2008] Lipton, A.S.; Heck, R.W.; Primak, S.; McNeill, D.R.; Wilson, D.M.; Ellis, P.D. Characterization of Mg2+ binding to the DNA repair protein apurinic/apyrimidic endonuclease 1 via solid-state 25Mg NMR spectroscopy (2008), J. Am. Chem. Soc., 130, 9332-9341.
[Ibarra 2008] Ibarra, J.R.; Orozco, A.D.; Rojas, J.A.; Lopez, K.; Setlow, P.; Yasbin, R.E.; Pedraza-Reyes, M. Role of the Nfo and ExoA apurinic/apyrimidinic endonucleases in repair of DNA damage during outgrowth of Bacillus subtilis spores (2008), J. Bacteriol., 190, 2031-2038.
[Agger 2008] Agger, S.A.; Lopez-Gallego, F.; Hoye, T.R.; Schmidt-Dannert, C. Identification of sesquiterpene synthases from Nostoc punctiforme PCC 73102 and Nostoc sp. strain PCC 7120 (2008), J. Bacteriol., 190, 6084-6096.
[Zhao 2008] Zhao, J.; Gao, F.; Zhang, Y.; Wei, K.; Liu, Y.; Deng, X. Bcl2 inhibits abasic site repair by down-regulating APE1 endonuclease activity (2008), J. Biol. Chem., 283, 9925-9932.
[Zawahir 2009] Zawahir, Z.; Dayam, R.; Deng, J.; Pereira, C.; Neamati, N. Pharmacophore guided discovery of small-molecule human apurinic/apyrimidinic endonuclease 1 inhibitors (2009), J. Med. Chem., 52, 20-32.
[Berquist 2008] Berquist, B.R.; McNeill, D.R.; Wilson, D.M. Characterization of abasic endonuclease activity of human Ape1 on alternative substrates, as well as effects of ATP and sequence context on AP site incision (2008), J. Mol. Biol., 379, 17-27.
[Mantha 2008] Mantha, A.K.; Oezguen, N.; Bhakat, K.K.; Izumi, T.; Braun, W.; Mitra, S. Unusual role of a cysteine residue in substrate binding and activity of human AP-endonuclease 1 (2008), J. Mol. Biol., 379, 28-37.
[Kim 2009] Kim, M.H.; Kim, H.B.; Acharya, S.; Sohn, H.M.; Jun, J.Y.; Chang, I.Y.; You, H.J. Ape1/Ref-1 induces GDNF responsiveness by upregulating GFRalpha1 expression (2009), Mol. Cell. Biol., 29, 2264-2277.
[Merluzzi 2008] Merluzzi, S.; Gri, G.; Gattei, V.; Pagano, M.; Pucillo, C. APE/Ref-1 makes fine-tuning of CD40-induced B cell proliferation (2008), Mol. Immunol., 45, 3731-3739.
[Georgiadis 2008] Georgiadis, M.M.; Luo, M.; Gaur, R.K.; Delaplane, S.; Li, X.; Kelley, M.R. Evolution of the redox function in mammalian apurinic/apyrimidinic endonuclease (2008), Mutat. Res., 643, 54-63.
[Garcin 2008] Garcin, E.D.; Hosfield, D.J.; Desai, S.A.; Haas, B.J.; Bjoeras, M.; Cunningham, R.P.; Tainer, J.A. DNA apurinic-apyrimidinic site binding and excision by endonuclease IV (2008), Nat. Struct. Mol. Biol., 15, 515-522.
[Castillo-Acosta 2009] Castillo-Acosta, V.M.; Ruiz-Perez, L.M.; Yang, W.; Gonzalez-Pacanowska, D.; Vidal, A.E. Identification of a residue critical for the excision of 3-blocking ends in apurinic/apyrimidinic endonucleases of the Xth family (2009), Nucleic Acids Res., 37, 1829-1842.
[Dagci 2008] Dagci, T.; Armagan, G.; Konyalioglu, S.; Yalcin, A. Alterations in the expression of the apurinic/apyrimidinic endonuclease-1/redox factor-1 (APE/Ref-1) and DNA damage in the caudal region of acute and chronic spinal cord injured rats treated by embryonic neural stem cells (2008), Physiol. Res., 58, 427-434.
[Bogani 2008] Bogani, F.; Boehmer, P.E. The replicative DNA polymerase of herpes simplex virus 1 exhibits apurinic/apyrimidinic and 5-deoxyribose phosphate lyase activities (2008), Proc. Natl. Acad. Sci. USA, 105, 11709-11714.
[Kim 2010] Kim, S.E.; Gorrell, A.; Rader, S.D.; Lee, C.H. Endoribonuclease activity of human apurinic/apyrimidinic endonuclease 1 revealed by a real-time fluorometric assay (2010), Anal. Biochem., 398, 69-75.
[Bhakat 2009] Bhakat, K.; Mantha, A.; Mitra, S. Transcriptional regulatory functions of mammalian AP-endonuclease (APE1/Ref-1), an essential multifunctional protein (2009), Antioxid. Redox Signal., 11, 621-637.
[Fortier 2009] Fortier, S.; Yang, X.; Wang, Y.; Bennett, R.A.; Strauss, P.R. Base excision repair in early zebrafish development: evidence for DNA polymerase switching and standby AP endonuclease activity (2009), Biochemistry, 48, 5396-5404.
[Baldwin 2009] Baldwin, M.R.; OBrien, P.J. Human AP endonuclease 1 stimulates multiple-turnover base excision by alkyladenine DNA glycosylase (2009), Biochemistry, 48, 6022-6033.
[Chattopadhyay 2010] Chattopadhyay, R.; Bhattacharyya, A.; Crowe, S.E. Dual regulation by apurinic/apyrimidinic endonuclease-1 inhibits gastric epithelial cell apoptosis during Helicobacter pylori infection (2010), Cancer Res., 70, 2799-2808.
[Barraza-Salas 2010] Barraza-Salas, M.; Ibarra-Rodriguez, J.R.; Mellado, S.J.; Salas-Pacheco, J.M.; Setlow, P.; Pedraza-Reyes, M. Effects of forespore-specific overexpression of apurinic/apyrimidinic endonuclease Nfo on the DNA-damage resistance properties of Bacillus subtilis spores (2010), FEMS Microbiol. Lett., 302, 159-165.
[Harris 2009] Harris, J.L.; Jakob, B.; Taucher-Scholz, G.; Dianov, G.L.; Becherel, O.J.; Lavin, M.F. Aprataxin, poly-ADP ribose polymerase 1 (PARP-1) and apurinic endonuclease 1 (APE1) function together to protect the genome against oxidative damage (2009), Hum. Mol. Genet., 18, 4102-4117.
[Li 2010] Li, M.; Zhong, Z.; Zhu, J.; Xiang, D.; Dai, N.; Cao, X.; Qing, Y.; Yang, Z.; Xie, J.; Li, Z.; Baugh, L.; Wang, G.; Wang, D. Identification and characterization of mitochondrial targeting sequence of human apurinic/apyrimidinic endonuclease 1 (2010), J. Biol. Chem., 285, 14871-14881.
[Timofeyeva 2009] Timofeyeva, N.A.; Koval, V.V.; Knorre, D.G.; Zharkov, D.O.; Saparbaev, M.K.; Ishchenko, A.A.; Fedorova, O.S. Conformational dynamics of human AP endonuclease in base excision and nucleotide incision repair pathways (2009), J. Biomol. Struct. Dyn., 26, 637-652.
[Lee 2009] Lee, H.M.; Yuk, J.M.; Shin, D.M.; Yang, C.S.; Kim, K.K.; Choi, D.K.; Liang, Z.L.; Kim, J.M.; Jeon, B.H.; Kim, C.D.; Lee, J.H.; Jo, E.K. Apurinic/apyrimidinic endonuclease 1 is a key modulator of keratinocyte inflammatory responses (2009), J. Immunol., 183, 6839-6848.
[Bapat 2010] Bapat, A.; Glass, L.S.; Luo, M.; Fishel, M.L.; Long, E.C.; Georgiadis, M.M.; Kelley, M.R. Novel small molecule inhibitor of Ape1 endonuclease blocks proliferation and reduces viability of glioblastoma cells (2010), J. Pharmacol. Exp. Ther., 334, 988-998.
[Curtis 2009] Curtis, C.D.; Thorngren, D.L.; Ziegler, Y.S.; Sarkeshik, A.; Yates, J.R.; Nardulli, A.M. Apurinic/apyrimidinic endonuclease 1 alters estrogen receptor activity and estrogen-responsive gene expression (2009), Mol. Endocrinol., 23, 1346-1359.
[Roberts 2010] Roberts, S.A.; Strande, N.; Burkhalter, M.D.; Strom, C.; Havener, J.M.; Hasty, P.; Ramsden, D.A. Ku is a 5-dRP/AP lyase that excises nucleotide damage near broken ends (2010), Nature, 464, 1214-1217.
[Zhang-Akiyama 2009] Zhang-Akiyama, Q.M.; Morinaga, H.; Kikuchi, M.; Yonekura, S.; Sugiyama, H.; Yamamoto, K.; Yonei, S. KsgA, a 16S rRNA adenine methyltransferase, has a novel DNA glycosylase/AP lyase activity to prevent mutations in Escherichia coli (2009), Nucleic Acids Res., 37, 2116-2125.
[Barnes 2009] Barnes, T.; Kim, W.C.; Mantha, A.K.; Kim, S.E.; Izumi, T.; Mitra, S.; Lee, C.H. Identification of apurinic/apyrimidinic endonuclease 1 (APE1) as the endoribonuclease that cleaves c-myc mRNA (2009), Nucleic Acids Res., 37, 3946-3958.
[Kiyonari 2009] Kiyonari, S.; Tahara, S.; Shirai, T.; Iwai, S.; Ishino, S.; Ishino, Y. Biochemical properties and base excision repair complex formation of apurinic/apyrimidinic endonuclease from Pyrococcus furiosus (2009), Nucleic Acids Res., 37, 6439-6453.
[Wu 2010] Wu, H.H.; Cheng, Y.W.; Chang, J.T.; Wu, T.C.; Liu, W.S.; Chen, C.Y.; Lee, H. Subcellular localization of apurinic endonuclease 1 promotes lung tumor aggressiveness via NF-kappaB activation (2010), Oncogene, 29, 4330-4340.
[Simeonov 2009] Simeonov, A.; Kulkarni, A.; Dorjsuren, D.; Jadhav, A.; Shen, M.; McNeill, D.R.; Austin, C.P.; Wilson, D.M. Identification and characterization of inhibitors of human apurinic/apyrimidinic endonuclease APE1 (2009), PLoS ONE, 4, e5740.
[Stetler 2010] Stetler, R.A.; Gao, Y.; Zukin, R.S.; Vosler, P.S.; Zhang, L.; Zhang, F.; Cao, G.; Bennett, M.V.; Chen, J. Apurinic/apyrimidinic endonuclease APE1 is required for PACAP-induced neuroprotection against global cerebral ischemia (2010), Proc. Natl. Acad. Sci. USA, 107, 3204-3209.
[Redrejo-Rodriguez 2009] Redrejo-Rodriguez, M.; Ishchenko, A.A.; Saparbaev, M.K.; Salas, M.L.; Salas, J. African swine fever virus AP endonuclease is a redox-sensitive enzyme that repairs alkylating and oxidative damage to DNA (2009), Virology, 390, 102-109.
[Asano 2011] Asano, R.; Ishikawa, H.; Nakane, S.; Nakagawa, N.; Kuramitsu, S.; Masui, R. An additional C-terminal loop in endonuclease IV, an apurinic/apyrimidinic endonuclease, controls binding affinity to DNA (2011), Acta Crystallogr. Sect. D, 67, 149-155.
[Jedinak 2011] Jedinak, A.; Dudhgaonkar, S.; Kelley, M.R.; Sliva, D. Apurinic/Apyrimidinic endonuclease 1 regulates inflammatory response in macrophages (2011), Anticancer Res., 31, 379-385.
[Laerdahl 2011] Laerdahl, J.K.; Korvald, H.; Nilsen, L.; Dahl-Michelsen, K.; Rognes, T.; Bjoras, M.; Alseth, I. Schizosaccharomyces pombe encodes a mutated AP endonuclease 1 (2011), DNA Repair, 10, 296-305.
[Onyango 2011] Onyango, D.O.; Naguleswaran, A.; Delaplane, S.; Reed, A.; Kelley, M.R.; Georgiadis, M.M.; Sullivan, W.J. Base excision repair apurinic/apyrimidinic endonucleases in apicomplexan parasite Toxoplasma gondii (2011), DNA Repair, 10, 466-475.
[Banos 2010] Banos, B.; Villar, L.; Salas, M.; de Vega, M. Intrinsic apurinic/apyrimidinic (AP) endonuclease activity enables Bacillus subtilis DNA polymerase X to recognize, incise, and further repair abasic sites (2010), Proc. Natl. Acad. Sci. USA, 107, 19219-19224.
[Lingaraju 2009] Lingaraju, G.M.; Prota, A.E.; Winkler, F.K. Mutational studies of Pa-AGOG DNA glycosylase from the hyperthermophilic crenarchaeon Pyrobaculum aerophilum (2009), DNA Repair, 8, 857-864.
[Gogos 1999] Gogos, A.; Clarke, N.D. Characterization of an 8-oxoguanine DNA glycosylase from Methanococcus jannaschii (1999), J. Biol. Chem., 274, 30447-30450.
[Faucher 2010] Faucher, F.; Wallace, S.S.; Doublié, S. The C-terminal lysine of Ogg2 DNA glycosylases is a major molecular determinant for guanine/8-oxoguanine distinction (2010), J. Mol. Biol., 397, 46-56.
[Sartori 2004] Sartori, A.A.; Lingaraju, G.M.; Hunziker, P.; Winkler, F.K.; Jiricny, J. Pa-AGOG, the founding member of a new family of archaeal 8-oxoguanine DNA-glycosylases (2004), Nucleic Acids Res., 32, 6531-6539.
[Lingaraju 2005] Lingaraju, G.M.; Sartori, A.A.; Kostrewa, D.; Prota, A.E.; Jiricny, J.; Winkler, F.K. A DNA glycosylase from Pyrobaculum aerophilum with an 8-oxoguanine binding mode and a noncanonical helix-hairpin-helix structure (2005), Structure, 13, 87-98.
[Yan 2017] Yan, Z.; Yuan, Z.; Ni, J.; Gu, L.; Shen, Y. Crystal structure of the crenarchaeal ExoIII AP endonuclease SisExoIII reveals a conserved disulfide bond endowing the protein with thermostability (2017), Biochem. Biophys. Res. Commun., 490, 774-779 .
[Dyrkheeva 2016] Dyrkheeva, N.S.; Lebedeva, N.A.; Lavrik, O.I. AP endonuclease 1 as a key enzyme in repair of apurinic/apyrimidinic sites (2016), Biochemistry (Moscow), 81, 951-967 .
[Dyakonova 2015] Dyakonova, E.S.; Koval, V.V.; Lomzov, A.A.; Ishchenko, A.A.; Fedorova, O.S. The role of His-83 of yeast apurinic/apyrimidinic endonuclease Apn1 in catalytic incision of abasic sites in DNA (2015), Biochim. Biophys. Acta, 1850, 1297-1309 .
[Ilina 2018] Ilina, E.S.; Khodyreva, S.N.; Lavrik, O.I. Unusual interaction of human apurinic/apyrimidinic endonuclease 1 (APE1) with abasic sites via the Schiff-base-dependent mechanism (2018), Biochimie, 150, 88-99 .
[Dyakonova 2018] Dyakonova, E.S.; Koval, V.V.; Lomzov, A.A.; Ishchenko, A.A.; Fedorova, O.S. Apurinic/apyrimidinic endonuclease Apn1 from Saccharomyces cerevisiae is recruited to the nucleotide incision repair pathway Kinetic and structural features (2018), Biochimie, 152, 53-62 .
[Laev 2017] Laev, S.S.; Salakhutdinov, N.F.; Lavrik, O.I. Inhibitors of nuclease and redox activity of apurinic/apyrimidinic endonuclease 1/redox effector factor 1 (APE1/Ref-1) (2017), Bioorg. Med. Chem., 25, 2531-2544 .
[Jiang 2015] Jiang, X.; Shan, J.; Dai, N.; Zhong, Z.; Qing, Y.; Yang, Y.; Zhang, S.; Li, C.; Sui, J.; Ren, T.; Li, M.; Wang, D. Apurinic/apyrimidinic endonuclease 1 regulates angiogenesis in a transforming growth factor beta-dependent manner in human osteosarcoma (2015), Cancer Sci., 106, 1394-1401 .
[Guerreiro 2016] Guerreiro, P.S.; Estacio, S.G.; Antunes, F.; Fernandes, A.S.; Pinheiro, P.F.; Costa, J.G.; Castro, M.; Miranda, J.P.; Guedes, R.C.; Oliveira, N.G. Structure-based virtual screening toward the discovery of novel inhibitors of the DNA repair activity of the human apurinic/apyrimidinic endonuclease 1 (2016), Chem. Biol. Drug Des., 88, 915-925 .
[Kladova 2018] Kladova, O.A.; Bazlekowa-Karaban, M.; Baconnais, S.; Pietrement, O.; Ishchenko, A.A.; Matkarimov, B.T.; Iakovlev, D.A.; Vasenko, A.; Fedorova, O.S.; Le Cam, E.; Tudek, B.; Kuznetsov, N.A.; Saparbaev, M. The role of the N-terminal domain of human apurinic/apyrimidinic endonuclease 1, APE1, in DNA glycosylase stimulation (2018), DNA Repair, 64, 10-25 .
[Kuznetsov 2015] Kuznetsov, N.A.; Kladova, O.A.; Kuznetsova, A.A.; Ishchenko, A.A.; Saparbaev, M.K.; Zharkov, D.O.; Fedorova, O.S. Conformational dynamics of DNA repair by Escherichia coli endonuclease III (2015), J. Biol. Chem., 290, 14338-14349 .
[Miroshnikova 2016] Miroshnikova, A.D.; Kuznetsova, A.A.; Vorobjev, Y.N.; Kuznetsov, N.A.; Fedorova, O.S. Effects of mono- and divalent metal ions on DNA binding and catalysis of human apurinic/apyrimidinic endonuclease 1 (2016), Mol. Biosyst., 12, 1527-1539 .
[Kuznetsov 2016] Kuznetsov, N.A.; Kupryushkin, M.S.; Abramova, T.V.; Kuznetsova, A.A.; Miroshnikova, A.D.; Stetsenko, D.A.; Pyshnyi, D.V.; Fedorova, O.S. New oligonucleotide derivatives as unreactive substrate analogues and potential inhibitors of human apurinic/apyrimidinic endonuclease APE1 (2016), Mol. Biosyst., 12, 67-75 .
[Roychoudhury 2017] Roychoudhury, S.; Nath, S.; Song, H.; Hegde, M.L.; Bellot, L.J.; Mantha, A.K.; Sengupta, S.; Ray, S.; Natarajan, A.; Bhakat, K.K. Human apurinic/apyrimidinic endonuclease (APE1) is acetylated at DNA damage sites in chromatin, and acetylation modulates its DNA repair activity (2017), Mol. Cell. Biol., 37, e00401-16 .
[Kuznetsova 2018a] Kuznetsova, A.A.; Fedorova, O.S.; Kuznetsov, N.A. Kinetic features of 30-50 exonuclease activity of human AP-endonuclease APE1 (2018), Molecules, 23, E2101 .
[Kuznetsova 2018b] Kuznetsova, A.A.; Matveeva, A.G.; Milov, A.D.; Vorobjev, Y.N.; Dzuba, S.A.; Fedorova, O.S.; Kuznetsov, N.A. Substrate specificity of human apurinic/apyrimidinic endonuclease APE1 in the nucleotide incision repair pathway (2018), Nucleic Acids Res., 46, 11454-11465 .
[Turgimbayeva 2018] Turgimbayeva, A.; Abeldenov, S.; Zharkov, D.O.; Ishchenko, A.A.; Ramankulov, Y.; Saparbaev, M.; Khassenov, B. Characterization of biochemical properties of an apurinic/apyrimidinic endonuclease from Helicobacter pylori (2018), PLoS ONE, 13, e0202232 .
[Batebi 2018] Batebi, H.; Dragelj, J.; Imhof, P. Role of AP-endonuclease (Ape1) active site residues in stabilization of the reactant enzyme-DNA complex (2018), Proteins, 86, 439-453 .
[Khanam 2015] Khanam, T.; Shukla, A.; Rai, N.; Ramachandran, R. Critical determinants for substrate recognition and catalysis in the M. tuberculosis class II AP-endonuclease/3'-5' exonuclease III (2015), Biochim. Biophys. Acta, 1854, 505-516 .